Organism: Methanothermobacter thermautotrophicus (strain ATCC 29096 / DSM 1053 / JCM 10044 / NBRC 100330 / Delta H) (Methanobacterium thermoautotrophicum)

Member: Probable L-tyrosine/L-aspartate decarboxylase, gene mfnA (MTH_1116), UniProt O27188, EC 4.1.1.11, 4.1.1.25
  L-tyrosine + H(+) = tyramine + CO2 [RHEA:14345]
  L-aspartate + H(+) = beta-alanine + CO2 [RHEA:19497]
  Cofactors: pyridoxal 5'-phosphate
  Evidence for the pathway: by sequence model
Member: (5-formylfuran-3-yl)methyl phosphate synthase, gene mfnB (MTH_141), UniProt O26244, EC 4.2.3.153
  2 D-glyceraldehyde 3-phosphate = 4-(hydroxymethyl)-2-furancarboxaldehyde phosphate + phosphate + 2 H2O [RHEA:43536]
  Evidence for the pathway: by sequence model

Pathway: methanofuran biosynthesis (cofactor biosynthesis) in Methanothermobacter thermautotrophicus (strain ATCC 29096 / DSM 1053 / JCM 10044 / NBRC 100330 / Delta H) (Methanobacterium thermoautotrophicum).
